iAF1260b: Selenoamino acid metabolism
Organism: Escherichia coli str. K-12 substr. MG1655
1 reaction and 1 gene.
The model file names no subsystems; reactions are grouped by the subsystem or pathway that their identifiers have in BiGG, VMH, KEGG or MetaCyc, so a group may be only a fragment of its pathway.

reaction | equation | compartment | EC | gene rule | PMID
SELNPS: Selenophosphate synthase | ATP + H2O + Selenide → AMP + Phosphate + Selenophosphate | cytosol | 2.7.9.3 | selD | -